FANCE: innate immunity interactions
Curated in InnateDB. Organism: Homo sapiens.

- FANCE interacts with ELAVL1 (physical association; FANCE rna). anti bait coimmunoprecipitation, epithelial cell, cervical cancer cell line, PMID 19322201
- FANCE interacts with VDR (physical association; FANCE dna). chromatin immunoprecipitation assay, monocyte, peripheral blood, PMID 24185200